4,4'-Diisothiocyanostilbene-2,2'-Disulfonic Acid
Homo sapiens, Comparative Toxicogenomics Database, MeSH D017878

4,4'-Diisothiocyanostilbene-2,2'-Disulfonic Acid results in decreased activity of protein:
- CFTR (PMID 15131065)
- RAD51 (PMID 23589568)
- SCT (PMID 10880878)
- SLC46A1 (PMID 17475902)

4,4'-Diisothiocyanostilbene-2,2'-Disulfonic Acid results in decreased uptake of protein:
- ALB (PMID 16313995)

4,4'-Diisothiocyanostilbene-2,2'-Disulfonic Acid binds to protein:
- SLC4A1 (PMID 2511191)

Interactions in context:
- [4,4'-Diisothiocyanostilbene-2,2'-Disulfonic Acid results in decreased activity of RAD51 protein] which results in increased activity of AICDA protein (PMID 23589568)
- AICDA results in increased susceptibility to 4,4'-Diisothiocyanostilbene-2,2'-Disulfonic Acid (PMID 23589568)
- 4,4'-Diisothiocyanostilbene-2,2'-Disulfonic Acid inhibits the reaction [quinocetone results in increased cleavage of CASP3 protein] (PMID 28343033)
- [Carmustine co-treated with 4,4'-Diisothiocyanostilbene-2,2'-Disulfonic Acid] results in increased activity of CASP3 protein (PMID 18590702)
- 4,4'-Diisothiocyanostilbene-2,2'-Disulfonic Acid inhibits the reaction [Asbestos, Amosite results in increased activity of CASP9 protein] (PMID 14766669)
- 4,4'-Diisothiocyanostilbene-2,2'-Disulfonic Acid inhibits the reaction [quinocetone results in increased cleavage of CASP9 protein] (PMID 28343033)
- 4,4'-Diisothiocyanostilbene-2,2'-Disulfonic Acid inhibits the reaction [Colforsin results in increased activity of CFTR protein] (PMID 16038730)
- [4,4'-Diisothiocyanostilbene-2,2'-Disulfonic Acid results in decreased activity of CLIC1 protein] which results in increased susceptibility to Carmustine (PMID 18590702)
- 4,4'-Diisothiocyanostilbene-2,2'-Disulfonic Acid inhibits the reaction [morusin results in increased expression of DDIT3 protein] (PMID 29421517)
- 4,4'-Diisothiocyanostilbene-2,2'-Disulfonic Acid inhibits the reaction [morusin results in increased expression of HSPA5 protein] (PMID 29421517)
- 4,4'-Diisothiocyanostilbene-2,2'-Disulfonic Acid inhibits the reaction [quinocetone results in increased expression of PARP1 protein modified form] (PMID 28343033)
- 4,4'-Diisothiocyanostilbene-2,2'-Disulfonic Acid inhibits the reaction [morusin results in decreased expression of PDCD6IP protein] (PMID 29421517)
- 4,4'-Diisothiocyanostilbene-2,2'-Disulfonic Acid inhibits the reaction [Arsenic Trioxide results in increased degradation of RARA protein] (PMID 17018029)
- [4,4'-Diisothiocyanostilbene-2,2'-Disulfonic Acid results in decreased activity of SLC19A1 protein] which results in decreased uptake of Folic Acid (PMID 17034785)
- 4,4'-Diisothiocyanostilbene-2,2'-Disulfonic Acid inhibits the reaction [SLC22A6 protein affects the transport of Uric Acid] (PMID 12472777)
- 4,4'-Diisothiocyanostilbene-2,2'-Disulfonic Acid inhibits the reaction [SLC46A1 protein results in increased transport of Folic Acid] (PMID 17475902)
- 4,4'-Diisothiocyanostilbene-2,2'-Disulfonic Acid inhibits the reaction [SLC4A1 protein results in increased transport of Chlorides] (PMID 2511191)
- 4,4'-Diisothiocyanostilbene-2,2'-Disulfonic Acid promotes the reaction [SLC5A5 protein results in increased uptake of Sodium Iodide] (PMID 12541134)
- 4,4'-Diisothiocyanostilbene-2,2'-Disulfonic Acid inhibits the reaction [morusin results in increased expression of SQSTM1 protein] (PMID 29421517)
- 4,4'-Diisothiocyanostilbene-2,2'-Disulfonic Acid inhibits the reaction [Oxygen deficiency results in increased expression of TP53 protein] (PMID 10951577)
- 4,4'-Diisothiocyanostilbene-2,2'-Disulfonic Acid inhibits the reaction [quinocetone promotes the reaction [VDAC1 protein binds to VDAC1 protein]] (PMID 28343033)
- 4,4'-Diisothiocyanostilbene-2,2'-Disulfonic Acid inhibits the reaction [quinocetone promotes the reaction [VDAC2 protein binds to VDAC2 protein]] (PMID 29229420)

Effects on cell and tissue processes:
- 4,4'-Diisothiocyanostilbene-2,2'-Disulfonic Acid inhibits the reaction [Asbestos, Amosite results in increased apoptotic process], in Lung, Cell Line, Tumor (PMID 14766669)
- 4,4'-Diisothiocyanostilbene-2,2'-Disulfonic Acid inhibits the reaction [Nicotine inhibits the reaction [Cisplatin results in increased apoptotic process]], in Lung, Cell Line, Tumor (PMID 18676776)
- 4,4'-Diisothiocyanostilbene-2,2'-Disulfonic Acid results in increased apoptotic process, in Prostate, Cell Line, Tumor (PMID 32193973)
- [Tetraethylammonium co-treated with 4,4'-Diisothiocyanostilbene-2,2'-Disulfonic Acid] results in increased apoptotic process, in Prostate, Cell Line, Tumor (PMID 32193973)
- [Tetraethylammonium co-treated with 4,4'-Diisothiocyanostilbene-2,2'-Disulfonic Acid] results in increased apoptotic process, in PC-3 Cells (PMID 32193973)
- 4,4'-Diisothiocyanostilbene-2,2'-Disulfonic Acid inhibits the reaction [morusin results in increased cell death], in Ovary, Epithelial Cells, Cell Line, Tumor (PMID 29421517)
- 4,4'-Diisothiocyanostilbene-2,2'-Disulfonic Acid inhibits the reaction [quinocetone results in increased cell death], in Hep G2 Cells (PMID 29229420)
- 4,4'-Diisothiocyanostilbene-2,2'-Disulfonic Acid results in increased cell death, in Prostate, Cell Line, Tumor (PMID 32193973)
- 4,4'-Diisothiocyanostilbene-2,2'-Disulfonic Acid results in increased cell death, in PC-3 Cells (PMID 32193973)
- [Tetraethylammonium co-treated with 4,4'-Diisothiocyanostilbene-2,2'-Disulfonic Acid] results in increased cell death, in Prostate, Cell Line, Tumor (PMID 32193973)
- [Tetraethylammonium co-treated with 4,4'-Diisothiocyanostilbene-2,2'-Disulfonic Acid] results in increased cell death, in PC-3 Cells (PMID 32193973)
- 4,4'-Diisothiocyanostilbene-2,2'-Disulfonic Acid inhibits the reaction [morusin results in decreased cell growth], in Ovary, Epithelial Cells, Cell Line, Tumor (PMID 29421517)
- [4,4'-Diisothiocyanostilbene-2,2'-Disulfonic Acid results in decreased volume-sensitive chloride channel activity] which results in decreased chloride transmembrane transport, in HEK293 Cells (PMID 29421809)
- [4,4'-Diisothiocyanostilbene-2,2'-Disulfonic Acid affects mitotic cell cycle process] which results in increased G2/M transition of mitotic cell cycle, in Prostate, Cell Line, Tumor (PMID 32193973)
- [4,4'-Diisothiocyanostilbene-2,2'-Disulfonic Acid affects mitotic cell cycle process] which results in increased G2/M transition of mitotic cell cycle, in PC-3 Cells (PMID 32193973)
- [[Tetraethylammonium co-treated with 4,4'-Diisothiocyanostilbene-2,2'-Disulfonic Acid] affects mitotic cell cycle process] which results in increased G2/M transition of mitotic cell cycle, in Prostate, Cell Line, Tumor (PMID 32193973)
- [[Tetraethylammonium co-treated with 4,4'-Diisothiocyanostilbene-2,2'-Disulfonic Acid] affects mitotic cell cycle process] which results in increased G2/M transition of mitotic cell cycle, in PC-3 Cells (PMID 32193973)
- 4,4'-Diisothiocyanostilbene-2,2'-Disulfonic Acid inhibits the reaction [quinocetone results in increased intrinsic apoptotic signaling pathway in response to oxidative stress], in Hep G2 Cells (PMID 28343033)
- 4,4'-Diisothiocyanostilbene-2,2'-Disulfonic Acid affects mitotic cell cycle process, in Prostate, Cell Line, Tumor (PMID 32193973)
- 4,4'-Diisothiocyanostilbene-2,2'-Disulfonic Acid affects mitotic cell cycle process, in PC-3 Cells (PMID 32193973)
- [Tetraethylammonium co-treated with 4,4'-Diisothiocyanostilbene-2,2'-Disulfonic Acid] affects mitotic cell cycle process, in Prostate, Cell Line, Tumor (PMID 32193973)
- [Tetraethylammonium co-treated with 4,4'-Diisothiocyanostilbene-2,2'-Disulfonic Acid] affects mitotic cell cycle process, in PC-3 Cells (PMID 32193973)
- 4,4'-Diisothiocyanostilbene-2,2'-Disulfonic Acid results in increased negative regulation of voltage-gated potassium channel activity, in HEK293 Cells (PMID 29421809)
- [4,4'-Diisothiocyanostilbene-2,2'-Disulfonic Acid results in increased negative regulation of voltage-gated potassium channel activity] which results in decreased outward rectifier potassium channel activity, in HEK293 Cells (PMID 29421809)
- 4,4'-Diisothiocyanostilbene-2,2'-Disulfonic Acid inhibits the reaction [Staurosporine results in increased positive regulation of apoptotic DNA fragmentation], in HL-60 Cells (PMID 19002561)
- 4,4'-Diisothiocyanostilbene-2,2'-Disulfonic Acid inhibits the reaction [[Arsenic Trioxide co-treated with Ascorbic Acid co-treated with Disulfiram] results in increased positive regulation of cell death], in Pancreas, Cell Line, Tumor (PMID 24126434)
- 4,4'-Diisothiocyanostilbene-2,2'-Disulfonic Acid inhibits the reaction [morusin results in increased positive regulation of mitochondrial calcium ion concentration], in Ovary, Epithelial Cells, Cell Line, Tumor (PMID 29421517)
- 4,4'-Diisothiocyanostilbene-2,2'-Disulfonic Acid inhibits the reaction [quinocetone results in decreased positive regulation of mitochondrial membrane potential], in Hep G2 Cells (PMID 28343033)
- 4,4'-Diisothiocyanostilbene-2,2'-Disulfonic Acid inhibits the reaction [Staurosporine results in increased positive regulation of mitochondrial outer membrane permeabilization involved in apoptotic signaling pathway], in HL-60 Cells (PMID 19002561)
- 4,4'-Diisothiocyanostilbene-2,2'-Disulfonic Acid inhibits the reaction [[Staurosporine results in increased positive regulation of mitochondrial outer membrane permeabilization involved in apoptotic signaling pathway] which affects the localization of SOD1 protein], in HL-60 Cells (PMID 19002561)
- 4,4'-Diisothiocyanostilbene-2,2'-Disulfonic Acid inhibits the reaction [quinocetone results in increased positive regulation of release of cytochrome c from mitochondria], in Hep G2 Cells (PMID 28343033)
- 4,4'-Diisothiocyanostilbene-2,2'-Disulfonic Acid inhibits the reaction [Staurosporine results in increased positive regulation of release of cytochrome c from mitochondria], in HL-60 Cells (PMID 19002561)
- 4,4'-Diisothiocyanostilbene-2,2'-Disulfonic Acid inhibits the reaction [[Staurosporine results in increased positive regulation of release of cytochrome c from mitochondria] which affects the localization of CYCS protein], in HL-60 Cells (PMID 19002561)
- 4,4'-Diisothiocyanostilbene-2,2'-Disulfonic Acid inhibits the reaction [[Arsenic Trioxide co-treated with Ascorbic Acid co-treated with Disulfiram] results in increased positive regulation of superoxide anion generation], in Pancreas, Cell Line, Tumor (PMID 24126434)
- 4,4'-Diisothiocyanostilbene-2,2'-Disulfonic Acid results in decreased positive regulation of voltage-gated chloride channel activity, in Neuroglia, Cell Line, Tumor (PMID 12843258)
- [4,4'-Diisothiocyanostilbene-2,2'-Disulfonic Acid results in decreased positive regulation of voltage-gated chloride channel activity] which results in decreased import of Chlorides, in Neuroglia, Cell Line, Tumor (PMID 12843258)
- 4,4'-Diisothiocyanostilbene-2,2'-Disulfonic Acid inhibits the reaction [quinocetone promotes the reaction [[VDAC1 protein binds to VDAC1 protein] which results in increased protein homooligomerization]], in Hep G2 Cells (PMID 28343033)
- 4,4'-Diisothiocyanostilbene-2,2'-Disulfonic Acid inhibits the reaction [morusin results in increased reactive oxygen species biosynthetic process], in Ovary, Epithelial Cells, Cell Line, Tumor (PMID 29421517)
- 4,4'-Diisothiocyanostilbene-2,2'-Disulfonic Acid inhibits the reaction [Asbestos, Amosite affects regulation of mitochondrial membrane potential], in Lung, Cell Line, Tumor (PMID 14766669)
- 4,4'-Diisothiocyanostilbene-2,2'-Disulfonic Acid inhibits the reaction [morusin affects regulation of mitochondrial membrane potential], in Ovary, Epithelial Cells, Cell Line, Tumor (PMID 29421517)
- 4,4'-Diisothiocyanostilbene-2,2'-Disulfonic Acid affects regulation of voltage-gated chloride channel activity, in HEK293 Cells (PMID 33512997)
- [4,4'-Diisothiocyanostilbene-2,2'-Disulfonic Acid affects regulation of voltage-gated chloride channel activity] which results in decreased export of Chlorides, in HEK293 Cells (PMID 33512997)
- [4,4'-Diisothiocyanostilbene-2,2'-Disulfonic Acid affects regulation of voltage-gated chloride channel activity] which results in decreased voltage-gated channel activity, in HEK293 Cells (PMID 33512997)
- 4,4'-Diisothiocyanostilbene-2,2'-Disulfonic Acid inhibits the reaction [[azaspiracid affects regulation of voltage-gated chloride channel activity] which results in increased export of Chlorides], in HEK293 Cells (PMID 33512997)
- 4,4'-Diisothiocyanostilbene-2,2'-Disulfonic Acid inhibits the reaction [[azaspiracid affects regulation of voltage-gated chloride channel activity] which results in increased voltage-gated channel activity], in HEK293 Cells (PMID 33512997)
- 4,4'-Diisothiocyanostilbene-2,2'-Disulfonic Acid inhibits the reaction [SCT protein results in increased transepithelial transport], in Caco-2 Cells (PMID 10880878)
- 4,4'-Diisothiocyanostilbene-2,2'-Disulfonic Acid inhibits the reaction [[SCT protein results in increased transepithelial transport] which results in increased transport of Ions], in Caco-2 Cells (PMID 10880878)
- 4,4'-Diisothiocyanostilbene-2,2'-Disulfonic Acid inhibits the reaction [morusin results in increased vacuole organization], in Ovary, Epithelial Cells, Cell Line, Tumor (PMID 29421517)
- 4,4'-Diisothiocyanostilbene-2,2'-Disulfonic Acid results in decreased voltage-gated potassium channel activity, in Prostate, Cell Line, Tumor (PMID 32193973)
- 4,4'-Diisothiocyanostilbene-2,2'-Disulfonic Acid results in increased voltage-gated potassium channel activity, in PC-3 Cells (PMID 32193973)
- Tetraethylammonium promotes the reaction [4,4'-Diisothiocyanostilbene-2,2'-Disulfonic Acid results in decreased voltage-gated potassium channel activity], in Prostate, Cell Line, Tumor (PMID 32193973)
- 4,4'-Diisothiocyanostilbene-2,2'-Disulfonic Acid results in decreased volume-sensitive chloride channel activity, in HEK293 Cells (PMID 29421809)
